Organism: Homo sapiens

Regulation collected from pathway and interaction resources:
1. CLEC2D (C-type lectin domain family 2 member D) acts on [this gene product] [CellChatDB, CellPhoneDB, CellTalkDB, HINT, HPRD, ICELLNET, connectomeDB2020; PMID 24223577, 36028489, 12858173, 14990792, 26147876, 29721382]
2. CD69 (Early activation antigen CD69) acts on [this gene product] [CellChatDB; PMID 24223577]
3. CLEC1B (C-type lectin domain family 1 member B) acts on [this gene product] [CellChatDB; PMID 24223577]
4. CLEC2A (C-type lectin domain family 2 member A) acts on [this gene product] [CellChatDB; PMID 24223577]
5. CLEC2B (C-type lectin domain family 2 member B) acts on [this gene product] [CellChatDB; PMID 24223577]
6. CLEC2L (C-type lectin domain family 2 member L) acts on [this gene product] [CellChatDB; PMID 24223577]
7. RORC (Nuclear receptor ROR-gamma) induces transcription of [this gene product] [ExTRI, GEREDB, NTNU.Curated; PMID 20486123, 20853485]
8. E2F4 (Transcription factor E2F4) regulates transcription of [this gene product] [HTRIdb; PMID 17531812]
9. FOXP3 (Forkhead box protein P3) regulates transcription of [this gene product] [HTRIdb; PMID 20554955]

Intercellular roles and location: adhesion, cell adhesion, cell surface, cell surface ligand, extracellular, intracellular, plasma membrane, plasma membrane transmembrane, receptor, transmembrane, transmembrane predicted

Target: KLRB1
Identifier: Q12918
Protein name: Killer cell lectin-like receptor subfamily B member 1